BDKRB1 (bradykinin receptor B1)
Signalling relations curated in SPIKE. Organism: Homo sapiens.

- Member of: BDKRB (family); Rhodopsin-gamma (family)